A compound

## Properties
Formula: C3H8S
Exact mass: 76.0347
Mol weight: 76.16

The compound described above: Propane-1-thiol
KEGG compound C08390
Also called: Propanethiol; Propyl mercaptan

## Cross-references
CAS: 107-03-9
PubChem: 10586
ChEBI: 8473
KNApSAcK: C00001267
PDB-CCD: XL3[PDBj]
J-GLOBAL: J4.046K
